EC 1.17.1.9: formate dehydrogenase (BRENDA) (part 6 of 8)
Reaction: formate + NAD+ = CO2 + NADH + H+

Guo, Q.; Gakhar, L.; Wickersham, K.; Francis, K.; Vardi-Kilshtain, A.; Major, D.T.; Cheatum, C.M.; Kohen, A. Structural and kinetic studies of formate dehydrogenase from Candida boidinii (2016), Biochemistry, 55, 2760-2771.
Organisms: [Candida] boidinii
Protein: FDH1 (O13437)
Natural substrates and products: formate + NAD+ -> CO2 + NADH + H+
Cofactors: NAD+
Inhibitors (-): azide (nanomolar inhibitor)
KM: 0.025 mM for NAD+ (mutant enzyme K328V, at pH 7.5 and 25°C); 0.0303 mM for NAD+ (recombinant enzyme, at pH 7.5 and 25°C); 4 mM for formate (recombinant enzyme, at pH 7.5 and 25°C); 5 mM for formate (mutant enzyme K328V, at pH 7.5 and 25°C)
kcat: 5.6 s-1 for NAD+ (recombinant enzyme, at pH 7.5 and 25°C); 5.6 s-1 for formate (recombinant enzyme, at pH 7.5 and 25°C); 6.8 s-1 for NAD+ (mutant enzyme K328V, at pH 7.5 and 25°C); 6.8 s-1 for formate (mutant enzyme K328V, at pH 7.5 and 25°C)
kcat/KM: 1.4 mM-1 s-1 for formate (recombinant enzyme, at pH 7.5 and 25°C); 1.4 mM-1 s-1 for formate (mutant enzyme K328V, at pH 7.5 and 25°C); 180 mM-1 s-1 for NAD+ (recombinant enzyme, at pH 7.5 and 25°C); 270 mM-1 s-1 for NAD+ (mutant enzyme K328V, at pH 7.5 and 25°C)
Variants: K328V (the mutant shows increased catalytic efficiency for NAD+ compared to the wild type enzyme)
Crystal structure: hanging drop vapor diffusion method
Cloning: expressed in Escherichia coli BL21(DE3) pLysS cells
Purification: Blue Sepharose 6 column chromatography and Superdex 200 gel filtration
Names used: FDH

Hartmann, T.; Schwanhold, N.; Leimkuehler, S. Assembly and catalysis of molybdenum or tungsten-containing formate dehydrogenases from bacteria (2015), Biochim. Biophys. Acta, 1854, 1090-1100.
Organisms: Rhodobacter capsulatus
Natural substrates and products: formate + NAD+ -> CO2 + NADH + H+
Cofactors: NAD+
Subunits: heterotrimer (1 * 105000 + 1 * 55000 + 1 * 19000)
Molecular weight: 19000 Da; 55000 Da; 105000 Da
Names used: NAD-dependent FDH

Yu, S.; Zhu, L.; Zhou, C.; An, T.; Jiang, B.; Mu, W. Enzymatic production of D-3-phenyllactic acid by Pediococcus pentosaceus D-lactate dehydrogenase with NADH regeneration by Ogataea parapolymorpha formate dehydrogenase (2014), Biotechnol. Lett., 36, 627-631.
Organisms: Ogataea parapolymorpha
Protein: HPODL_03145 (W1Q801)
Natural substrates and products: formate + NAD+ => CO2 + NADH + H+
Cofactors: NAD+
pH optimum: 6-7
Temperature optimum: 65 °C
Cloning: expressed in Escherichia coli BL21(DE3) cells
Purification: nickel affinity column chromatography
Names used: FDH

Carter, J.L.; Bekhouche, M.; Noiriel, A.; Blum, L.J.; Doumeche, B. Directed evolution of a formate dehydrogenase for increased tolerance to ionic liquids reveals a new site for increasing the stability (2014), ChemBioChem, 15, 2710-2718.
Organisms: [Candida] boidinii
Protein: FDH1 (O13437)
Natural substrates and products: formate + NAD+ -> CO2 + NADH + H+
Cofactors: NAD+
KM: 0.037 mM for formate (mutant enzyme N187S/T321S, at pH 7.2 and 30°C); 0.075 mM for formate (wild type enzyme, at pH 7.2 and 30°C); 0.08 mM for formate (mutant enzyme N187S, at pH 7.2 and 30°C); 0.084 mM for formate (mutant enzyme T321S, at pH 7.2 and 30°C)
kcat: 0.21 s-1 for formate (wild type enzyme, at pH 7.2 and 30°C); 0.44 s-1 for formate (mutant enzyme T321S, at pH 7.2 and 30°C); 0.71 s-1 for formate (mutant enzyme N187S/T321S, at pH 7.2 and 30°C); 1.25 s-1 for formate (mutant enzyme N187S, at pH 7.2 and 30°C)
kcat/KM: 2.8 mM-1 s-1 for formate (wild type enzyme, at pH 7.2 and 30°C); 5.1 mM-1 s-1 for formate (mutant enzyme T321S, at pH 7.2 and 30°C); 15.5 mM-1 s-1 for formate (mutant enzyme N187S, at pH 7.2 and 30°C); 19 mM-1 s-1 for formate (mutant enzyme N187S/T321S, at pH 7.2 and 30°C)
Variants: N187S (the mutation is responsible for improved activity through an enhancement of the kcat value by a factor of 5.8); N187S/T321S (the mutation is responsible for improved activity through an enhancement of the kcat value by a factor of 6.7); T321S (the mutation is responsible for improved activity through an enhancement of the kcat value by a factor of 1.8)
Thermal stability: 40 °C (after 2 h at 40°C and 60°C, the wild type enzyme retains 44% and 10% of its initial activity, respectively)
Stability: the wild type enzyme unfolds in the presence of 50% (v/v) 1,3-dimethylimidazolium dimethyl phosphate
Cloning: expressed in Escherichia coli BL21 cells
Names used: FDH

Ikeyama, S.; Amao, Y. An artificial co-enzyme based on the viologen skeleton for highly efficient CO2 reduction to formic acid with formate dehydrogenase (2017), ChemCatChem, 9, 833-838.
Organisms: [Candida] boidinii
Protein: FDH1 (O13437)
Natural substrates and products: CO2 + NADH -> formate + NAD+
Substrates and products: CO2 + reduced 1,1'-diaminoethyl-4,4'-bipyridinium salt -> formate + 1,1'-diaminoethyl-4,4'-bipyridinium salt; CO2 + reduced 1,1'-dicarboxyl-4,4'-bipyridinium salt -> formate + 1,1'-dicarboxyl-4,4'-bipyridinium salt; CO2 + reduced 1,1'-diphenyl-4,4'-bipyridinium salt -> formate + 1,1'-diphenyl-4,4'-bipyridinium salt; CO2 + reduced 1-methyl-1'-aminoethyl-4,4'-bipyridinium salt -> formate + 1-methyl-1'-aminoethyl-4,4'-bipyridinium salt; CO2 + reduced 1-methyl-1'-carboxymethyl-4,4'-bipyridinium salt -> formate + 1-methyl-1'-carboxymethyl-4,4'-bipyridinium salt; CO2 + reduced methyl viologen -> formate + methyl viologen
Cofactors: NAD+
KM: 0.017 mM for reduced 1,1'-diaminoethyl-4,4'-bipyridinium salt (at pH 7.4, temperature not specified in the publication); 0.118 mM for reduced 1-methyl-1'-aminoethyl-4,4'-bipyridinium salt (at pH 7.4, temperature not specified in the publication); 0.212 mM for reduced methyl viologen (at pH 7.4, temperature not specified in the publication); 0.292 mM for reduced 1-methyl-1'-carboxymethyl-4,4'-bipyridinium salt (at pH 7.4, temperature not specified in the publication); 0.371 mM for reduced 1,1'-dicarboxyl-4,4'-bipyridinium salt (at pH 7.4, temperature not specified in the publication)
kcat: 0.005 s-1 for reduced 1,1'-dicarboxyl-4,4'-bipyridinium salt (at pH 7.4, temperature not specified in the publication); 0.025 s-1 for reduced 1-methyl-1'-carboxymethyl-4,4'-bipyridinium salt (at pH 7.4, temperature not specified in the publication); 0.032 s-1 for reduced methyl viologen (at pH 7.4, temperature not specified in the publication); 0.038 s-1 for reduced 1-methyl-1'-aminoethyl-4,4'-bipyridinium salt (at pH 7.4, temperature not specified in the publication); 0.072 s-1 for reduced 1,1'-diaminoethyl-4,4'-bipyridinium salt (at pH 7.4, temperature not specified in the publication)
kcat/KM: 0.09 mM-1 s-1 for reduced 1-methyl-1'-carboxymethyl-4,4'-bipyridinium salt (at pH 7.4, temperature not specified in the publication); 0.15 mM-1 s-1 for reduced methyl viologen (at pH 7.4, temperature not specified in the publication); 0.32 mM-1 s-1 for reduced 1-methyl-1'-aminoethyl-4,4'-bipyridinium salt (at pH 7.4, temperature not specified in the publication); 1.55 mM-1 s-1 for reduced 1,1'-dicarboxyl-4,4'-bipyridinium salt (at pH 7.4, temperature not specified in the publication); 4.17 mM-1 s-1 for reduced 1,1'-diaminoethyl-4,4'-bipyridinium salt (at pH 7.4, temperature not specified in the publication)
Names used: FDH

Sakai, K.; Sugimoto, Y.; Kitazumi, Y.; Shirai, O.; Takagi, K.; Kano, K. Direct electron transfer-type bioelectrocatalytic interconversion of carbon dioxide/formate and NAD+/NADH redox couples with tungsten-containing formate dehydrogenase (2017), Electrochim. Acta, 228, 537-544.
Organisms: Methylorubrum extorquens, Methylorubrum extorquens ATCC 14718 / DSM 1338 / JCM 2805 / NCIMB 9133 / AM1
Natural substrates and products: formate + NAD+ -> CO2 + NADH + H+ [Methylorubrum extorquens, Methylorubrum extorquens ATCC 14718 / DSM 1338 / JCM 2805 / NCIMB 9133 / AM1]
Substrates and products: formate + 2,6-dichlorophenolindophenol -> CO2 + reduced 2,6-dichlorophenolindophenol [Methylorubrum extorquens, Methylorubrum extorquens ATCC 14718 / DSM 1338 / JCM 2805 / NCIMB 9133 / AM1]
Cofactors: FMN [Methylorubrum extorquens]; NAD+ [Methylorubrum extorquens]
Molecular weight: 170000 Da (gel filtration) [Methylorubrum extorquens]
Names used: FoDH1 [Methylorubrum extorquens]; tungsten-containing formate dehydrogenase [Methylorubrum extorquens]

Liu, A.; Feng, R.; Liang, B. Microbial surface displaying formate dehydrogenase and its application in optical detection of formate (2016), Enzyme Microb. Technol., 91, 59-65.
Organisms: [Candida] boidinii
Protein: FDH1 (O13437)
Natural substrates and products: formate + NAD+ -> CO2 + NADH + H+
Substrates and products: no activity with methanol, formaldehyde, ethanol, sodium acetate, sodium propionate, sodium oxalate, and sodium citrate
Cofactors: NAD+
Metals and ions: Li+, Na+, K+, NH4+, Cl?, HPO42-, HCO3-, and SO42- at 100 mM have scarcely effect on the enzymatic activity. The enzyme activity is very slightly increased in the presence of 1 mM Co2+, Ni2+, Cu2+, Zn2+, Fe3+, Mn2+, Mg2+, Ca2+, and NH4+
Inhibitors (-): Ca2+ (61.51% residual activity at 10 mM); CO32- (16.93% residual activity at 100 mM); H2PO4- (78.54% residual activity at 100 mM); Mg2+ (89.93% residual activity at 10 mM); NO3- (40.89% residual activity at 100 mM); Pb2+ (24.33% residual activity at 10 mM); PO43- (30.9% residual activity at 100 mM)
Subunits: x * 100000, enzyme fused to maltose binding protein and ice nucleation protein, SDS-PAGE
Molecular weight: 100000 Da
pH optimum: 9
pH range: 6-10 (more than 50% activity between pH 6.0 and 10.0)
Temperature optimum: 50 °C
Temperature range: 40-60 °C (more than 40% activity between 40 and 60°C)
Thermal stability: 4-50 °C (the Escherichia coli cell-surface-displayed enzyme retains its original enzymatic activity after incubation at 4°C for 1 month with the half-life of 17 days at 40°C and 38 h at 50°C)
Cloning: expressed in Escherichia coli Transetta (DE3) cells
Names used: FDH; NAD+-dependent formate dehydrogenase

Hartmann, T.; Leimkuehler, S. The oxygen-tolerant and NAD+-dependent formate dehydrogenase from Rhodobacter capsulatus is able to catalyze the reduction of CO2 to formate (2013), FEBS J., 280, 6083-6096.
Organisms: Rhodobacter capsulatus
Natural substrates and products: formate + NAD+ -> CO2 + NADH + H+
Substrates and products: formate + 2,6-dichlorophenolindophenol -> CO2 + reduced 2,6-dichlorophenolindophenol; formate + ferricyanide -> CO2 + ferrocyanide
Cofactors: bis-molybdopterin guanine dinucleotide; FMN; NAD+; [2Fe-2S]-center; [4Fe-4S]-center
Activators (+): not inactivated by molecular oxygen
KM: 0.173 mM for NAD+ (at pH 9.0 and 30°C); 0.277 mM for formate (with 2,6-dichlorophenolindophenol as cosubstrate, at pH 9.0 and 30°C); 0.278 mM for formate (with ferricyanide as cosubstrate, at pH 9.0 and 30°C); 0.281 mM for formate (with NAD+ as cosubstrate, at pH 9.0 and 30°C)
kcat: 1.5 s-1 for CO2 (with NADH as cosubstrate, at pH 9.0 and 30°C); 32 s-1 for formate (with 2,6-dichlorophenolindophenol as cosubstrate, at pH 9.0 and 30°C); 36.5 s-1 for formate (with NAD+ as cosubstrate, at pH 9.0 and 30°C); 39.7 s-1 for formate (with ferricyanide as cosubstrate, at pH 9.0 and 30°C)
Localisation: cytoplasm
Subunits: heterotrimer (2 * 100000 + 2 * 50000 + 2 * 15000, SDS-PAGE)
Molecular weight: 15000 Da; 50000 Da; 100000 Da; 340000 Da (gel filtration)
pH optimum: 9
Temperature optimum: 40 °C
Cloning: expressed in Escherichia coli BL21(DE3) cells
Names used: FDH; NAD+-dependent formate dehydrogenase

Bassegoda, A.; Madden, C.; Wakerley, D.W.; Reisner, E.; Hirst, J. Reversible interconversion of CO2 and formate by a molybdenum-containing formate dehydrogenase (2014), J. Am. Chem. Soc., 136, 15473-15476.
Organisms: Escherichia coli
Natural substrates and products: CO2 + NADH <=> formate + NAD+; formate + NAD+ <=> CO2 + NADH + H+
Substrates and products: formate + benzyl viologen <=> CO2 + reduced benzyl viologen; formate + methyl viologen <=> CO2 + reduced methyl viologen
Cofactors: molybdenum cofactor; NAD+
Names used: Fdh-H; molybdenum-containing formate dehydrogenase H

Maia, L.B.; Fonseca, L.; Moura, I.; Moura, J.J. Reduction of carbon dioxide by a molybdenum-containing formate dehydrogenase: a kinetic and mechanistic study (2016), J. Am. Chem. Soc., 138, 8834-8846.
Organisms: Desulfovibrio desulfuricans
Natural substrates and products: CO2 + NADH <=> formate + NAD+; formate + NAD+ <=> CO2 + NADH + H+
Substrates and products: formate + benzyl viologen <=> CO2 + reduced benzyl viologen
Cofactors: molybdenum cofactor; NAD+; NADH
Inhibitors (-): cyanide
KM: 0.0157 mM for CO2 (at pH 7.0 and 22°C); 0.0571 mM for formate (at pH 8.0 and 22°C)
kcat: 46.6 s-1 for CO2 (at pH 7.0 and 22°C); 543 s-1 for formate (at pH 8.0 and 22°C)
Names used: Mo-FDH

Niks, D.; Duvvuru, J.; Escalona, M.; Hille, R. Spectroscopic and kinetic properties of the molybdenum-containing, NAD+-dependent formate dehydrogenase from Ralstonia eutropha (2016), J. Biol. Chem., 291, 1162-1174.
Organisms: Cupriavidus necator, Cupriavidus necator H16 / ATCC 23440 / NCIB 10442 / S-10-1
Natural substrates and products: formate + NAD+ -> CO2 + NADH + H+ [Cupriavidus necator, Cupriavidus necator H16 / ATCC 23440 / NCIB 10442 / S-10-1]
Cofactors: molybdenum cofactor [Cupriavidus necator]; NAD+ [Cupriavidus necator]
Localisation: cytosol [Cupriavidus necator]
Molecular weight: 178800 Da (gel filtration) [Cupriavidus necator]
pH optimum: 7.5 [Cupriavidus necator]
Purification: ammonium sulfate precipitation, butyl 4-Sepharose column chromatography, Cibacron Blue-agarose 3GA column chromatography, Fractogel TMAE 650 gel filtration, and Superdex 200 gel filtration [Cupriavidus necator]
Names used: FdsABG [Cupriavidus necator]; NAD+-dependent formate dehydrogenase [Cupriavidus necator]

Maia, L.B.; Moura, J.J.; Moura, I. Molybdenum and tungsten-dependent formate dehydrogenases (2015), J. Biol. Inorg. Chem., 20, 287-309.
Organisms: Clostridium carboxidivorans, Cupriavidus necator, Cupriavidus oxalaticus, Escherichia coli, Methylosinus trichosporium, Rhodobacter capsulatus
Natural substrates and products: formate + NAD+ -> CO2 + NADH + H+ [Escherichia coli, Rhodobacter capsulatus, Cupriavidus necator, Cupriavidus oxalaticus, Methylosinus trichosporium, Clostridium carboxidivorans]
Cofactors: FMN [Escherichia coli, Rhodobacter capsulatus, Cupriavidus necator, Cupriavidus oxalaticus, Methylosinus trichosporium, Clostridium carboxidivorans]; molybdenum cofactor [Escherichia coli, Rhodobacter capsulatus, Cupriavidus necator, Cupriavidus oxalaticus, Methylosinus trichosporium, Clostridium carboxidivorans]; NAD+ [Escherichia coli, Rhodobacter capsulatus, Cupriavidus necator, Cupriavidus oxalaticus, Methylosinus trichosporium, Clostridium carboxidivorans]
Metals and ions: Molybdenum (contains molybdenum) [Rhodobacter capsulatus, Cupriavidus necator, Methylosinus trichosporium, Clostridium carboxidivorans]
Localisation: cytoplasm [Escherichia coli, Rhodobacter capsulatus, Cupriavidus necator, Cupriavidus oxalaticus, Methylosinus trichosporium, Clostridium carboxidivorans]
Names used: NAD-dependent formate dehydrogenase [Escherichia coli, Rhodobacter capsulatus, Cupriavidus necator, Cupriavidus oxalaticus, Methylosinus trichosporium, Clostridium carboxidivorans]; NAD-FDH [Escherichia coli, Rhodobacter capsulatus, Cupriavidus necator, Cupriavidus oxalaticus, Methylosinus trichosporium, Clostridium carboxidivorans]

Nguyen, N.T.; Yatabe, T.; Yoon, K.S.; Ogo, S. Molybdenum-containing membrane-bound formate dehydrogenase isolated from Citrobacter sp. S-77 having high stability against oxygen, pH, and temperature (2014), J. Biosci. Bioeng., 118, 386-391.
Organisms: Citrobacter sp.
Natural substrates and products: formate + NAD+ -> CO2 + NADH + H+
Substrates and products: formate + benzyl viologen -> CO2 + reduced benzyl viologen
Cofactors: molybdenum cofactor; NAD+; [4Fe-4S]-center
Metals and ions: Molybdenum (contains molybdenum)
KM: 0.44 mM for formate (at pH 7.0 and 30°C)
kcat: 76 s-1 for formate (at pH 7.0 and 30°C)
kcat/KM: 173 mM-1 s-1 for formate (at pH 7.0 and 30°C)
Localisation: membrane
Subunits: x * 95000 + x * 32000, SDS-PAGE
Molecular weight: 32000 Da; 95000 Da; 150000 Da (gel filtration)
pH optimum: 8.5
pH stability: 3 (the enzyme retains more than 70% of the initial activity after 3 h incubation at pH 3.0)
Thermal stability: 70 °C (the enzyme has a half-life of activity of approximately 20 min at 70°C under anaerobic conditions)
Oxidation stability: the oxidized enzyme can be restored up to 80% of its original specific activity, even after the enzyme is exposed to air for 6 h at 4°C
Purification: hydroxyapatite column chromatography, Q Sepharose column chromatography, Resource 15 Q column chromatography, and Superdex 200 gel filtration
Names used: FDH

Oezguen, G.; Karagueler, N.; Turunen, O.; Turner, N.; Binay, B. Characterization of a new acidic NAD+-dependent formate dehydrogenase from thermophilic fungus Chaetomium thermophilum (2015), J. Mol. Catal. B, 122, 212-217.
Organisms: Thermochaetoides thermophila, Thermochaetoides thermophila DSM 1495
Protein: FDH (G0SGU4) [Thermochaetoides thermophila, Thermochaetoides thermophila DSM 1495]
Natural substrates and products: formate + NAD+ -> CO2 + NADH + H+ [Thermochaetoides thermophila, Thermochaetoides thermophila DSM 1495]
Substrates and products: no activity with NADP+ [Thermochaetoides thermophila, Thermochaetoides thermophila DSM 1495]
Cofactors: NAD+ [Thermochaetoides thermophila]
KM: 1.79 mM for NAD+ (at pH 7.4 and 25°C) [Thermochaetoides thermophila]; 5.2 mM for formate (at pH 7.4 and 25°C) [Thermochaetoides thermophila]
kcat: 0.65 s-1 for NAD+ (at pH 7.4 and 25°C) [Thermochaetoides thermophila]; 0.81 s-1 for formate (at pH 7.4 and 25°C) [Thermochaetoides thermophila]
kcat/KM: 0.16 mM-1 s-1 for formate (at pH 7.4 and 25°C) [Thermochaetoides thermophila]; 0.36 mM-1 s-1 for NAD+ (at pH 7.4 and 25°C) [Thermochaetoides thermophila]
Subunits: x * 40845, calculated from amino acid sequence [Thermochaetoides thermophila]; x * 45600, SDS-PAGE [Thermochaetoides thermophila]
Molecular weight: 45600 Da [Thermochaetoides thermophila]
pH optimum: 5 [Thermochaetoides thermophila]
pH range: 4-11.5 (the enzyme is highly active between pH 4.0 and 11.5. The relative activity decreases quite slowly above pH 5.0, and the enzyme shows considerable activity at pH 9.511.5) [Thermochaetoides thermophila]
Thermal stability: 55-60 °C (the enzyme exhibits good stability up to 55°C. The activity is lost between 55°C and 60°C. The temperature at which half of the activity is left at pH 5.0 is determined as 58°C) [Thermochaetoides thermophila]
Storage: -80°C, 20 mM acetate buffer pH 5.0, 30 days, 15% loss of activity [Thermochaetoides thermophila]; 25°C, 20 mM acetate buffer pH 5.0, 30 days, 19% loss of activity [Thermochaetoides thermophila]; 4°C, 20 mM acetate buffer pH 5.0, 30 days, 3% loss of activity [Thermochaetoides thermophila]
Cloning: expressed in Escherichia coli BL21(DE3) cells [Thermochaetoides thermophila]
Purification: His-Trap column chromatography [Thermochaetoides thermophila]
Names used: FDH [Thermochaetoides thermophila]; NAD+-dependent formate dehydrogenase [Thermochaetoides thermophila]

Balzer, G.J.; Thakker, C.; Bennett, G.N.; San, K.Y. Metabolic engineering of Escherichia coli to minimize byproduct formate and improving succinate productivity through increasing NADH availability by heterologous expression of NAD+-dependent formate dehydrogenase (2013), Metab. Eng., 20, 1-8.
Organisms: [Candida] boidinii
Natural substrates and products: formate + NAD+ -> CO2 + NADH + H+
Cofactors: NAD+
Cloning: expressed in Escherichia coli strain SBS550MG
Names used: FDH; FDH1; NAD+-dependent FDH; NAD+-dependent formate dehydrogenase

Mordkovich, N.; Voeikova, T.; Novikova, L.; Smirnov, I.; Ilin, V.; Soldatov, P.; Tyurin-Kuzmin, A.; Smolenskaya, T.; Veiko, V.; Shakulov, R.; Debabov, V. Effect of NAD+-dependent formate dehydrogenase on anaerobic respiration of Shewanella oneidensis MR-1 (2013), Microbiology, 82, 404-409.
Organisms: Moraxella sp.
Natural substrates and products: formate + NAD+ -> CO2 + NADH + H+
Cofactors: NAD+
Localisation: membrane; periplasm
Cloning: expressed in Shewanella oneidensis strain MR-1
Names used: FDH; NAD+-dependent formate dehydrogenase

Lou, H.Q.; Gong, Y.L.; Fan, w.; xu, j.m.; liu, y.; cao, m.j.; wang, m.h.; yang, j.l.; zheng, s.j. a formate dehydrogenase confers tolerance to aluminum and low pH (2016), Plant Physiol., 171, 294-305.
Organisms: Vigna umbellata
Natural substrates and products: formate + NAD+ -> CO2 + NADH + H+
Substrates and products: no activity with oxalate, malonate, succinate, malate, glycolate, acetate, lactate, maleate, citrate, and chloride
Cofactors: NAD+
Function: physiological function (the enzyme confers tolerance to aluminum and low pH)
Expression: up-regulated (the enzyme expression is induced in root tips by aluminium or H+ stresses)
Localisation: mitochondrion
Source tissue: leaf; root
Subunits: x * 44000, SDS-PAGE
Molecular weight: 44000 Da (x * 44000, SDS-PAGE)
Cloning: expressed in Arabidopsis thaliana and Nicotiana tabacum
Purification: HisTrap column chromatography
Names used: FDH

Choe, H.; Joo, J.C.; Cho, D.H.; Kim, M.H.; Lee, S.H.; Jung, K.D.; Kim, Y.H. Efficient CO2-reducing activity of NAD-dependent formate dehydrogenase from Thiobacillus sp. KNK65MA for formate production from CO2 gas (2014), PLoS ONE, 9, e103111.
Organisms: Thiobacillus sp., Thiobacillus sp. KNK65MA
Natural substrates and products: CO2 + NADH <=> formate + NAD+ (the enzyme exhibits a dramatic preference for the CO2 reduction reaction over the oxidation reaction of formate) [Thiobacillus sp., Thiobacillus sp. KNK65MA]; formate + NAD+ <=> CO2 + NADH + H+ (the enzyme exhibits a dramatic preference for the CO2 reduction reaction over the oxidation reaction of formate) [Thiobacillus sp., Thiobacillus sp. KNK65MA]
Cofactors: NAD+ [Thiobacillus sp.]
kcat: 1.77 s-1 for formate (at pH 7.0 and 25°C) [Thiobacillus sp.]
Subunits: x * 45000, SDS-PAGE [Thiobacillus sp.]
Molecular weight: 45000 Da (x * 45000, SDS-PAGE) [Thiobacillus sp.]
pH optimum: 5.5 (for CO2 reduction) [Thiobacillus sp.]; 6.5 (for formate oxidation) [Thiobacillus sp.]
Cloning: expressed in Escherichia coli BL21(lambdaDE3) cells [Thiobacillus sp.]
Purification: Ni-NTA resin column chromatography [Thiobacillus sp.]
Names used: FDH [Thiobacillus sp.]; NAD-dependent formate dehydrogenase [Thiobacillus sp.]

Aslan, A.S.; Valjakka, J.; Ruupunen, J.; Yildirim, D.; Turner, N.J.; Turunen, O.; Binay, B. Chaetomium thermophilum formate dehydrogenase has high activity in the reduction of hydrogen carbonate (HCO3-) to formate (2017), Protein Eng. Des. Sel., 30, 47-55.
Organisms: Thermochaetoides thermophila, [Candida] methylica
Natural substrates and products: formate + NAD+ -> CO2 + NADH + H+ [Thermochaetoides thermophila, [Candida] methylica]
Substrates and products: formate + NAD+ + OH- -> HCO3- + NADH + H+ [Thermochaetoides thermophila, [Candida] methylica]; HCO3- + NADH -> formate + NAD+ [Thermochaetoides thermophila, [Candida] methylica]
Cofactors: NAD+ [Thermochaetoides thermophila, [Candida] methylica]
KM: 0.32 mM for HCO3- (at pH 7.0 and 25°C) [Thermochaetoides thermophila]; 0.78 mM for HCO3- (at pH 7.0 and 25°C) [[Candida] methylica]; 3.3 mM for formate (at pH 7.0 and 25°C) [Thermochaetoides thermophila]; 7.01 mM for formate (at pH 7.0 and 25°C) [[Candida] methylica]
kcat: 0.008 s-1 for HCO3- (at pH 7.0 and 25°C) [[Candida] methylica]; 0.023 s-1 for HCO3- (at pH 7.0 and 25°C) [Thermochaetoides thermophila]; 1.31 s-1 for formate (at pH 7.0 and 25°C) [[Candida] methylica]; 2.039 s-1 for formate (at pH 7.0 and 25°C) [Thermochaetoides thermophila]
kcat/KM: 0.01 mM-1 s-1 for HCO3- (at pH 7.0 and 25°C) [[Candida] methylica]; 0.069 mM-1 s-1 for HCO3- (at pH 7.0 and 25°C) [Thermochaetoides thermophila]; 0.187 mM-1 s-1 for formate (at pH 7.0 and 25°C) [[Candida] methylica]; 0.618 mM-1 s-1 for formate (at pH 7.0 and 25°C) [Thermochaetoides thermophila]
pH optimum: 5 [Thermochaetoides thermophila]; 8 [[Candida] methylica]
pH range: 5-11 (more than 50% activity between pH 5.0 and 11.0) [Thermochaetoides thermophila]; 5.5-9.5 (more than 50% activity between pH 5.0 and 11.0) [[Candida] methylica]
Cloning: expressed in Escherichia coli BL21(DE3) cells [Thermochaetoides thermophila, [Candida] methylica]
Purification: TAGZyme purification system [Thermochaetoides thermophila, [Candida] methylica]

Alekseeva, A.A.; Fedorchuk, V.V.; Zarubina, S.A.; Sadykhov, E.G.; Matorin, A.D.; Savin, S.S.; Tishkov, V.I. The role of ala198 in the stability and coenzyme specificity of bacterial formate dehydrogenases (2015), Acta Naturae, 7, 60-69 .
Organisms: Moraxella sp. C-1, Pseudomonas sp. 101
Protein: O08375 [Moraxella sp. C-1]; P33160 [Pseudomonas sp. 101]
Natural substrates and products: formate + NAD+ -> CO2 + NADH + H+ [Moraxella sp. C-1, Pseudomonas sp. 101]
Substrates and products: formate + NADP+ -> CO2 + NADPH (NADP+ is a substrate for mutant enzyme D221S only) [Pseudomonas sp. 101]
Cofactors: NAD+ [Moraxella sp. C-1, Pseudomonas sp. 101]
KM: 0.035 mM for NAD+ (mutant enzyme A198G, pH and temperature not specified in the publication) [Pseudomonas sp. 101]; 0.045 mM for NAD+ (mutant enzyme A198G, pH and temperature not specified in the publication) [Moraxella sp. C-1]; 0.06 mM for NAD+ (wild type enzyme, pH and temperature not specified in the publication) [Pseudomonas sp. 101]; 0.08 mM for NAD+ (wild type enzyme, pH and temperature not specified in the publication) [Moraxella sp. C-1]; 0.19 mM for NADP+ (mutant enzyme D221S, pH and temperature not specified in the publication) [Pseudomonas sp. 101]; 0.54 mM for NAD+ (mutant enzyme A198G/D221S, pH and temperature not specified in the publication) [Pseudomonas sp. 101]; 0.71 mM for NAD+ (mutant enzyme D221S, pH and temperature not specified in the publication) [Pseudomonas sp. 101]; 6.5 mM for CO2 (wild type enzyme, pH and temperature not specified in the publication) [Pseudomonas sp. 101]; 7.5 mM for CO2 (mutant enzyme A198G, pH and temperature not specified in the publication) [Pseudomonas sp. 101]; 7.7 mM for CO2 (wild type enzyme, pH and temperature not specified in the publication) [Moraxella sp. C-1]; 8 mM for CO2 (mutant enzyme A198G, pH and temperature not specified in the publication) [Moraxella sp. C-1]; 32 mM for CO2 (mutant enzyme D221S, pH and temperature not specified in the publication) [Pseudomonas sp. 101]
kcat: 5 s-1 for NAD+ (mutant enzyme D221S, pH and temperature not specified in the publication) [Pseudomonas sp. 101]; 7.3 s-1 for NAD+ (wild type enzyme, pH and temperature not specified in the publication) [Moraxella sp. C-1, Pseudomonas sp. 101]; 7.3 s-1 for NAD+ (mutant enzyme A198G, pH and temperature not specified in the publication) [Moraxella sp. C-1, Pseudomonas sp. 101]
kcat/KM: 7.04 mM-1 s-1 for NAD+ (mutant enzyme D221S, pH and temperature not specified in the publication) [Pseudomonas sp. 101]; 9.26 mM-1 s-1 for NAD+ (mutant enzyme A198G/D221S, pH and temperature not specified in the publication) [Pseudomonas sp. 101]; 91.3 mM-1 s-1 for NAD+ (wild type enzyme, pH and temperature not specified in the publication) [Moraxella sp. C-1]; 122 mM-1 s-1 for NAD+ (wild type enzyme, pH and temperature not specified in the publication) [Pseudomonas sp. 101]; 162 mM-1 s-1 for NAD+ (mutant enzyme A198G, pH and temperature not specified in the publication) [Moraxella sp. C-1]; 209 mM-1 s-1 for NAD+ (mutant enzyme A198G, pH and temperature not specified in the publication) [Pseudomonas sp. 101]
Variants: A198G (the mutant shows 1.8 fold increased activity compared to the wild type enzyme) [Moraxella sp. C-1]; A198G (the mutation reduces the KM value for NAD+ while the KM for CO2 remains practically unchanged, compared to the wild type enzyme) [Pseudomonas sp. 101]; A198G/D221S (the mutant has its coenzyme specificity changed from NAD+ to NADP+ compared to the wild type enzyme) [Pseudomonas sp. 101]; D221S (the mutant has its coenzyme specificity changed from NAD+ to NADP+ compared to the wild type enzyme) [Pseudomonas sp. 101]
Cloning: expressed in Escherichia coli BL21(DE3) cells [Moraxella sp. C-1, Pseudomonas sp. 101]
Purification: phenyl Sepharose column chromatography and Sephadex G-25 gel filtration [Moraxella sp. C-1, Pseudomonas sp. 101]
Names used: FDH [Moraxella sp. C-1, Pseudomonas sp. 101]

Abdellaoui, S.; Seow Chavez, M.; Matanovic, I.; Stephens, A.R.; Atanassov, P.; Minteer, S.D. Hybrid molecular/enzymatic catalytic cascade for complete electro-oxidation of glycerol using a promiscuous NAD-dependent formate dehydrogenase from Candida boidinii (2017), Chem. Commun. (Camb.), 53, 5368-5371 .
Organisms: [Candida] boidinii
Protein: FDH1 (O13437)
Natural substrates and products: formate + NAD+ -> CO2 + NADH + H+
Substrates and products: the enzyme also can act as a decarboxylase with mesoxalate
Cofactors: NAD+
Activators (+): mesoxalate
pH optimum: 8; 8 (assay at)
Temperature optimum: 25 °C (assay at)
Names used: FDH; NAD-dependent formate dehydrogenase

Zhang, Y.; Wang, Y.; Wang, S.; Fang, B. Engineering bi-functional enzyme complex of formate dehydrogenase and leucine dehydrogenase by peptide linker mediated fusion for accelerating cofactor regeneration (2017), Eng. Life Sci., 17, 989-996 .
Organisms: [Candida] boidinii
Protein: FDH1 (O13437)
Natural substrates and products: formate + NAD+ -> CO2 + NADH + H+
Cofactors: NAD+
KM: 0.026 mM for NAD+ (pH 7.5, 30°C, fusion enzyme F-S3-L); 0.037 mM for NAD+ (pH 7.5, 30°C, fusion enzyme F-R1-L); 0.039 mM for NAD+ (pH 7.5, 30°C, fusion enzyme F-DL-L); 0.045 mM for NAD+ (pH 7.5, 30°C, fusion enzyme F-R3-L); 0.051 mM for NAD+ (pH 7.5, 30°C, fusion enzyme F-R2-L); 0.052 mM for NAD+ (pH 7.5, 30°C, fusion enzyme F-S2-L); 0.066 mM for NAD+ (pH 7.5, 30°C, fusion enzyme F-S1-L); 0.623 mM for NAD+ (pH 7.5, 30°C, wild-type enzyme); 0.62322 mM for NAD+ (at pH 7.5 and 30°C)
kcat/KM: 70 mM-1 s-1 for NAD+ (at pH 7.5 and 30°C)
pH optimum: 7.5 (assay at)
Temperature optimum: 30 °C (assay at)
Cloning: a series of bifunctional enzyme complexes are produced by fusing leucine dehydrogenase and formate dehydrogenase with different peptide linkers, which are expressed in Escherichia coli, purified, and exhibit varied parental enzyme activities and varied L-tert leucine catalytic efficiency. The enzymatic reaction system for L-tert-leucine production and cofactor regeneration with suitable peptide linker is potentially more excellent than free enzymes with lower labor-cost on purification, better thermal stability and higher catalytic efficiency compared with the free coupling of parental enzymes; expressed in Escherichia coli BL21(DE3) cells
Purification: HisTrap column chromatography
Application: drug development (construction of bifunctional formate dehydrogenase and leucine dehydrogenase enzymatic complex for efficient cofactor regeneration and L-tert leucine biotransformation. L-tert leucine is a widely used chiral building block in many asymmetric reactions for the synthesis of anti-tumor and anti-HIV drugs)
Names used: FDH I

Ranasinghe, C.; Guo, Q.; Sapienza, P.J.; Lee, A.L.; Quinn, D.M.; Cheatum, C.M.; Kohen, A. Protein mass effects on formate dehydrogenase (2017), J. Am. Chem. Soc., 139, 17405-17413 .
Organisms: [Candida] boidinii
Protein: A0A0A1EQY0
Natural substrates and products: formate + NAD+ -> CO2 + NADH + H+
Cofactors: NAD+
KM: 0.021 mM for NAD+ (at pH 7.5 and 25°C); 2.2 mM for formate (at pH 7.5 and 25°C)
kcat: 1.78 s-1 for formate (at pH 7.5 and 25°C); 2.03 s-1 for NAD+ (at pH 7.5 and 25°C)
kcat/KM: 820 mM-1 s-1 for formate (at pH 7.5 and 25°C); 97000 mM-1 s-1 for NAD+ (at pH 7.5 and 25°C)
Subunits: homodimer (2 * 40310, electrospray ionization mass spectrometry)
Molecular weight: 80620 Da (calculated from amino acid sequence)
Thermal stability: 59.5 °C (melting temperature)
Cloning: expressed in Escherichia coli BL21(DE3) cells
Names used: FDH

Ikeyama, S.; Katagiri, T.; Amao, Y. The improvement of formic acid production from CO2 with visible-light energy and formate dehydrogenase by the function of the viologen derivative with carbamoylmethyl group as an electron carrier (2017), J. Photochem. Photobiol. A, 358, 362-367.
Organisms: [Candida] boidinii
Natural substrates and products: formate + NAD+ -> CO2 + NADH + H+
Cofactors: NAD+
Subunits: x * 74000, calculated from amino acid sequence
Names used: FDH